isoliquiritigenin 4'-glucoside (cpd24778) in ModelSEED biochemistry

formula C21H22O9, charge 0, mass 418.0; SMILES O=C(/C=C/c1ccc(O)cc1)c1ccc(O[C@@H]2O[C@H](CO)[C@@H](O)[C@H](O)[C@H]2O)cc1O; InChIKey XQWFHGOIUZFQPJ-LXGDFETPSA-N

Synonyms: (E)-3-(4-hydroxyphenyl)-1-[2-hydroxy-4-[(3R,4S,5S,6R)-3,4,5-trihydroxy-6-(hydroxymethyl)oxan-2-yl]oxyphenyl]prop-2-en-1-one; 3-Hydroxy-4-[(2E)-3-(4-hydroxyphenyl)-2-propenoyl]phenyl hexopyranoside

MetaCyc CPD-7391

Formed in:
- Isoliquiritigenin + UDP-GLUCOSE => UDP + H+ + isoliquiritigenin 4'-glucoside (rxn24564, EC 2.4.1.-)
- UDP-glucose + Isoliquiritigenin => UDP + H+ + isoliquiritigenin 4'-glucoside (rxn37344, EC 2.4.1.-)
Consumed in:
- 2 H2O2 + isoliquiritigenin 4'-glucoside => 2 H2O + 2-[hydroperoxy-(4-glucosyl-hydroxyphenyl)methyl]-6-hydroxy-1-benzofuran-3-one (rxn41816)